MNXR172753: prostaglandin-I synthase

Reaction: Prostaglandin H1 = malonaldehyde + 12-Hydroxy-8,10-heptadecadienoic acid
Not balanced or not checked.
Compounds:
- Prostaglandin H1 (MNXM1100144; sabiorkM:30970)
- malonaldehyde (MNXM1108374; chebi:566274), C3H4O2, charge 0, SMILES O=CCC=O
- 12-Hydroxy-8,10-heptadecadienoic acid (MNXM819751; sabiorkM:30969), C17H30O3, charge 0, SMILES CCCCCC(O)C=CC=CCCCCCCC(=O)O
EC numbers: 5.3.99.4 (prostaglandin-I synthase)

The same reaction in each source database:
- SABIO-RK 14951: Prostaglandin H1 = Malondialdehyde + 12-Hydroxy-8,10-heptadecadienoic acid
